Reaction class: C2b-C2b:*-*:C2b+C5a-C2b+C5a; C2b-C2b:*-*:C2b+C6a-C2b+C6a
KEGG reaction class RC00867 (atom-type changes at the reaction centre, the different atoms and the matched atoms)

Substrate-product pairs:
4-Maleylacetoacetate / 4-Fumarylacetoacetate
Maleylpyruvate / 3-Fumarylpyruvate

Reactions:
4-Maleylacetoacetate <=> 4-Fumarylacetoacetate (R03181)
Maleylpyruvate <=> 3-Fumarylpyruvate (R03868)

Pathways:
Tyrosine metabolism (rn00350)
Styrene degradation (rn00643)
Metabolic pathways (rn01100)
Microbial metabolism in diverse environments (rn01120)

Orthologs:
maleylacetoacetate isomerase [EC:5.2.1.2] (K01800)
maleylpyruvate isomerase [EC:5.2.1.4] (K01801)
maleylpyruvate isomerase [EC:5.2.1.4] (K16163)
